MNXR97667: DCTP transport via dADP antiport

Reaction: dCTP [side 1] + dADP [side 2] = dCTP [side 2] + dADP [side 1]
Mass and charge balanced. Transport between compartments.
Compounds:
- dCTP (MNXM360; chebi:61481), C9H12N3O13P3, charge -4, SMILES NC1=NC(=O)N([C@H]2C[C@H](O)[C@@H](COP(=O)([O-])OP(=O)([O-])OP(=O)([O-])[O-])O2)C=C1
- dADP (MNXM735047; chebi:57667), C10H12N5O9P2, charge -3, SMILES NC1=NC=NC2=C1N=CN2[C@H]1C[C@H](O)[C@@H](COP(=O)([O-])OP(=O)([O-])[O-])O1

The same reaction in each source database:
- BiGG DNDPt54m (DCTP transport via dADP antiport): DADP C10H12N5O9P2 [cytosol] + DCTP C9H12N3O13P3 [mitochondrion] = DCTP C9H12N3O13P3 [cytosol] + DADP C10H12N5O9P2 [mitochondrion]
- VMH DNDPt54m: dCTP [cytosol] + dADP [mitochondrion] => dADP [cytosol] + dCTP [mitochondrion]
